Organism: Xanthomonas euvesicatoria pv. vesicatoria (strain 85-10) (Xanthomonas campestris pv. vesicatoria)

Member: Fructose-1,6-bisphosphatase class 1, gene fbp (XCV0098), UniProt Q3BZI4, EC 3.1.3.11
  beta-D-fructose 1,6-bisphosphate + H2O = beta-D-fructose 6-phosphate + phosphate [RHEA:11064]
  Cofactors: Mg(2+)
  Location: Cytoplasm
  Evidence for the pathway: by sequence model
Member: Glucose-6-phosphate isomerase, gene pgi (XCV1819), UniProt Q3BUL3, EC 5.3.1.9
  alpha-D-glucose 6-phosphate = beta-D-fructose 6-phosphate [RHEA:11816]
  Location: Cytoplasm
  Evidence for the pathway: by sequence model
Member: Triosephosphate isomerase, gene tpiA (XCV2855), UniProt Q3BRM7, EC 5.3.1.1
  D-glyceraldehyde 3-phosphate = dihydroxyacetone phosphate [RHEA:18585]
  Location: Cytoplasm
  Function: Involved in the gluconeogenesis. Catalyzes stereospecifically the conversion of dihydroxyacetone phosphate (DHAP) to D-glyceraldehyde-3-phosphate (G3P).
  Evidence for the pathway: by sequence model

Pathway: gluconeogenesis (carbohydrate biosynthesis) in Xanthomonas euvesicatoria pv. vesicatoria (strain 85-10) (Xanthomonas campestris pv. vesicatoria).
